LANII-715 biosynthetic gene cluster from Streptococcus  agalactiae  ATCC 13813 (MIBiG BGC0003095)

Organism: Streptococcus  agalactiae  ATCC 13813 (NCBI taxon 888745)
Biosynthetic class: ribosomal, RiPP (RiPP type Lanthipeptide)
Locus: GL636070.1, positions 1488441-1514883. Evidence linking the locus to the compound: Heterologous expression [doi:10.1002/bip.22326]; Correlation of genomic and metabolomic data [doi:10.1002/bip.22326]
Annotation: completeness complete, quality low, entry pending.

Compounds
- LANII-715: bioactivity: antibacterial; structure evidence: MS/MS [doi:10.1038/s41564-023-01524-6]

Genes, in cluster order
- HMPREF9171_1433 (EFV97054.1): hypothetical protein
- HMPREF9171_1434 (EFV97055.1): hypothetical protein
- HMPREF9171_1435 (EFV97056.1): hypothetical protein
- bca (HMPREF9171_1436, EFV97016.1): C protein alpha-antigen
- HMPREF9171_1437 (EFV97017.1): transcriptional regulator, TetR family
- HMPREF9171_1438 (EFV97018.1): hypothetical protein
- HMPREF9171_1439 (EFV97019.1): hypothetical protein
- aphA (HMPREF9171_1440, EFV97020.1): HAD phosphatase, family IIIB. EC 3.1.3.-
- HMPREF9171_1441 (EFV97021.1): hypothetical protein
- HMPREF9171_1442 (EFV97022.1): resolvase, N-terminal domain protein
- HMPREF9171_1443 (EFV97023.1): hypothetical protein
- HMPREF9171_1444 (EFV97024.1): hypothetical protein
- HMPREF9171_1445 (EFV97025.1): hypothetical protein
- nisC (HMPREF9171_1446, EFV97026.1): nisin biosynthesis protein NisC. predicted role: biosynthetic; domains LANC_like
- nisT (HMPREF9171_1447, EFV97027.1): ABC transporter, ATP-binding protein. predicted role: transport
- nisB (HMPREF9171_1448, EFV97028.1): thiopeptide-type bacteriocin biosynthesis domain protein. predicted role: biosynthetic; domains Lant_dehydr_N, Lanthipeptide_LanB_RRE, Lant_dehydr_C
- nisZ (HMPREF9171_1449, EFV97029.1): lantibiotic nisin-Z. predicted role: biosynthetic, additional; domains TIGR03731, mature_a
- HMPREF9171_1450 (EFV97030.1): hypothetical protein
- HMPREF9171_1451 (EFV97031.1): hypothetical protein
- HMPREF9171_1452 (EFV97032.1): hypothetical protein
- mutF (HMPREF9171_1453, EFV97033.1): lantibiotic protection ABC transporter, ATP-binding subunit. predicted role: transport; EC 3.6.3.-
- HMPREF9171_1454 (EFV97034.1): hypothetical protein
- nisK (HMPREF9171_1455, EFV97035.1): ATPase/histidine kinase/DNA gyrase B/HSP90 domain protein. predicted role: regulatory; EC 2.7.13.3
- nisR (HMPREF9171_1456, EFV97036.1): nisin biosynthesis regulatory protein NisR. predicted role: regulatory
- HMPREF9171_1457 (EFV97037.1): peptidase, S8/S53 family. predicted role: biosynthetic, additional; domains Peptidase_S8; EC 3.4.21.-
- HMPREF9171_1458 (EFV97038.1): relaxase/mobilization nuclease domain protein
- HMPREF9171_1459 (EFV97039.1): bacterial mobilization protein MobC
- HMPREF9171_1460 (EFV97040.1): Orf 10 protein

References: doi:10.1002/bip.22326, doi:10.1038/s41564-023-01524-6